MNXR114202: reaction in the MetaNetX namespace

Reaction: tabtoxin (MNXM147320) = Tabtoxin biosynthesis intermediate 6 (MNXM148122)
Not balanced or not checked.

The same reaction in each source database:
- KEGG R10890: C20916 <=> Tabtoxin
